Pathway: D-alanine biosynthesis
Organism: Nitratidesulfovibrio vulgaris (strain DP4) (Desulfovibrio vulgaris)

Class: Amino-acid biosynthesis

Sub-pathway: D-alanine from L-alanine
Step 1 of 1: Alanine racemase, gene alr (Dvul_2031), UniProt A1VF31, EC 5.1.1.1
  L-alanine = D-alanine [RHEA:20249]
  Cofactors: pyridoxal 5'-phosphate
  Evidence for the pathway: by sequence model
